plin2, perilipin 2 (Danio rerio)

Lipid-related gene in the LIPID MAPS Proteome Database (LMP012262). Gene ID 794841. UniProt Q4V9M9.

Synonyms: adfp; zgc:110411
Similarity: Belongs to the perilipin family.
Similarity: Belongs to the perilipin family. {ECO:0000256 PIRNR:PIRNR036881}.
Domains: Perilipin